# References for The Anterior Pharynx-defective Water Channel (APH-WC) Family (TC 1.A.121)

Dehury, B. and K.P. Kepp. (2020). Membrane dynamics of γ-secretase with the anterior pharynx-defective 1B subunit. J. Cell. Biochem. [Epub: Ahead of Print]